MARCKS
Type: protein
Organism: Homo sapiens
Identifier: P29966
Protein name: Myristoylated alanine-rich C-kinase substrate

Curated causal relations that act on it:
1. PKN1 (Serine/threonine-protein kinase N1) down-regulates the activity of MARCKS by phosphorylation at Ser159 (KKKKKRFsFKKSFKL), Ser170 (SFKLSGFsFKKNKKE), Ser163 (KRFSFKKsFKLSGFS).
  Evidence (PMID 8557118; in vitro): PRK1 phosphorylates MARCKS at the PKC sites: serine 152, serine 156 and serine 163.
2. PRKCA (Protein kinase C alpha type) down-regulates the activity of MARCKS by phosphorylation at Ser170 (SFKLSGFsFKKNKKE), Ser163 (KRFSFKKsFKLSGFS), Ser159 (KKKKKRFsFKKSFKL).
  Evidence (PMID 1560845; in vitro): Here we report that MARCKS is a filamentous (F) actin crosslinking protein, with activity that is inhibited by PKC-mediated phosphorylation and by binding to calcium-calmodulin
3. PKN1 (Serine/threonine-protein kinase N1) acts, with unknown effect, on MARCKS by phosphorylation at Ser170 (SFKLSGFsFKKNKKE), Ser159 (KKKKKRFsFKKSFKL), Ser163 (KRFSFKKsFKLSGFS).
  Evidence (PMID 8557118; Chlorocebus aethiops, COS-7 cell): PRK1 phosphorylates MARCKS at the PKC sites: serine 152, serine 156 and serine 163.
4. PRKCA (Protein kinase C alpha type) acts, with unknown effect, on MARCKS by phosphorylation at Ser118 (GEAAEPGsPTAAEGE), Ser101 (AAPEAGAsPVEKEAP), Ser81 (AAGSGAAsPSAAEKG), Ser163 (KRFSFKKsFKLSGFS), Ser170 (SFKLSGFsFKKNKKE), Ser46 (VKVNGDAsPAAAESG), Ser159 (KKKKKRFsFKKSFKL).
  Evidence (PMID 8034575; in vitro): Of the 7 phosphorylated serine residues identified by Edman degradation, only 1 was within the known phosphorylation domain by protein kinase C. All the other phosphorylated serine residues originated from the N-terminal half of the molecule and were immediately followed by proline.   We conclude that the primary phosphorylation site is Ser116  
  Evidence (PMID 8034575; in vitro): Of the 7 phosphorylated serine residues identified by Edman degradation, only 1 was within the known phosphorylation domain by protein kinase C. All the other phosphorylated serine residues originated from the N-terminal half of the molecule and were immediately followed by proline.   The other phosphorylated peptides were subjected to the same analysis, and Ser45 (peptide K5), Sel-80(peptide K7), and Ser99 (peptide K8) were confirmed to be the phosphorylation sites.
  Evidence (PMID 8422248; in vitro): These results indicate that in vitro, PKC phosphorylates MARCKS only at three sites, but not at Ser160 as that reported previously, and there was no preferential phosphorylation of MARCKS by either PKC isozyme I, II or III.
  Evidence (PMID 16116087; Homo sapiens): The present experiments demonstrate that ptn stimulates phosphorylation of serines 713 and 726 in the marcks domain of _-adducin (and serine 724 in _-adducin) and serines 152 and 156 in the marcks protein itself through the activation of either pkc _ or _ and perhaps other pkc(s) isoforms.
5. PRKCB (Protein kinase C beta type) acts, with unknown effect, on MARCKS by phosphorylation at Ser159 (KKKKKRFsFKKSFKL), Ser170 (SFKLSGFsFKKNKKE), Ser163 (KRFSFKKsFKLSGFS).
  Evidence (PMID 8422248; in vitro): These results indicate that in vitro, PKC phosphorylates MARCKS only at three sites, but not at Ser160 as that reported previously, and there was no preferential phosphorylation of MARCKS by either PKC isozyme I, II or III.
  Evidence (PMID 8422248; in vitro): These results indicate that in vitro, PKC phosphorylates MARCKS only at three sites, but not at Ser160 as that reported previously, and there was no preferential phosphorylation of MARCKS by either PKC isozyme I, II or III
6. PRKCD (Protein kinase C delta type) acts, with unknown effect, on MARCKS by phosphorylation at Ser170 (SFKLSGFsFKKNKKE), Ser159 (KKKKKRFsFKKSFKL), Ser163 (KRFSFKKsFKLSGFS).
  Evidence (PMID 8422248; in vitro): These results indicate that in vitro, PKC phosphorylates MARCKS only at three sites, but not at Ser160 as that reported previously, and there was no preferential phosphorylation of MARCKS by either PKC isozyme I, II or III.